Transcription factor: CEBPE (CCAAT enhancer binding protein epsilon)
Species: Homo sapiens
Database: CollecTRI
Content: signed transcription factor to target gene interactions collected from curated and text-mined resources

Activated targets (12):
- CAMP (cathelicidin antimicrobial peptide): GEREDB; PMID 11313242, 12515729
- CSF3R (colony stimulating factor 3 receptor): GOA; PMID 10233885
- CTSG (cathepsin G): DoRothEA-A, TRRUST; PMID 16019164
- DDIT4 (DNA damage inducible transcript 4): ExTRI, GEREDB; PMID 17379067
- ELANE (elastase, neutrophil expressed): ExTRI, GEREDB; PMID 10233885, 17347301
- HP (haptoglobin): GEREDB; PMID 16543473
- LCN2 (lipocalin 2): GEREDB; PMID 12515729
- LTF (lactotransferrin): ExTRI, SIGNOR, TRRUST; PMID 10556201, 12522000, 15588942
- MMP8 (matrix metallopeptidase 8): ExTRI, GEREDB; PMID 12515729, 17244686
- ORM1 (orosomucoid 1): GEREDB; PMID 15941779
- PER2 (period circadian regulator 2): GEREDB; PMID 15985538
- TLR9 (toll like receptor 9): GEREDB; PMID 15294971

Repressed targets (5):
- MYC (MYC proto-oncogene, bHLH transcription factor): GEREDB, TRRUST; PMID 12947005
- GATA1 (GATA binding protein 1): TRRUST; PMID 12202480
- SPI1 (Spi-1 proto-oncogene): ExTRI, TRRUST; PMID 12032776, 12202480
- PRG2 (proteoglycan 2, pro eosinophil major basic protein): TRRUST; PMID 12202480
- RETN (resistin): GEREDB; PMID 17183659

Targets with no sign in the literature, counted as activated by default (20):
- S100A9 (S100 calcium binding protein A9): ExTRI; PMID 11169745
- LRG1 (leucine rich alpha-2-glycoprotein 1): ExTRI, NTNU curated; PMID 18272588
- LBR (lamin B receptor): ExTRI; PMID 18621876
- TNF (tumor necrosis factor): ExTRI; PMID 17688422
- PIK3CG (phosphatidylinositol-4,5-bisphosphate 3-kinase catalytic subunit gamma): ExTRI; PMID 20661648
- NPPA (natriuretic peptide A): ExTRI; PMID 11438745
- YWHAB (tyrosine 3-monooxygenase/tryptophan 5-monooxygenase activation protein beta): ExTRI; PMID 15016648
- S100A8 (S100 calcium binding protein A8): ExTRI; PMID 11169745
- SEMA4D (semaphorin 4D): ExTRI; PMID 11169745
- CEBPE (CCAAT enhancer binding protein epsilon): ExTRI; PMID 10330422, 11438745, 12032776
- EGF (epidermal growth factor): ExTRI; PMID 19853299
- MMP2 (matrix metallopeptidase 2): ExTRI, TRRUST; PMID 19853299
- BPI (bactericidal permeability increasing protein): ExTRI; PMID 16684888, 17483073
- MPO (myeloperoxidase): ExTRI; PMID 9032264, 9614080
- UGT1A1 (UDP glucuronosyltransferase family 1 member A1): ExTRI; PMID 20028978
- GFI1 (growth factor independent 1 transcriptional repressor): ExTRI; PMID 17244686
- EP300 (EP300 lysine acetyltransferase): GEREDB; PMID 17989716
- CDKN1B (cyclin dependent kinase inhibitor 1B): ExTRI; PMID 14576045
- GPX4 (glutathione peroxidase 4): ExTRI, HTRI; PMID 17688422
- ATF4 (activating transcription factor 4): ExTRI; PMID 17347301
